Identification of UDP-glucose:glycoprotein glucosyltransferase (UGGT) 1/2 substrates
Quantitative glycoproteomics reveals cellular substrate selectivity of the ER protein quality control sensors UGGT1 and UGGT2. Benjamin M Adams, et al. eLife. 2020;9:e63997. PMC7771966, Figure 1

(A) The pathway of N-glycosylation in eukaryotic cells is depicted. N-glycan synthesis is initiated in the outer endoplasmic reticulum (ER) membrane leaflet on a dolichol-P-phosphate facing the cytoplasm. Flipping of the precursor N-glycan to the ER luminal leaflet and further synthesis steps mediated by ALG proteins leads to eventual transfer of a Glc3Man9GlcNAc2 N-glycan to a substrate by the oligosaccharyl transferase complex. ALG6 (red lettering) catalyzes the transfer of the initial glucose onto the Man9 precursor N-glycan. (B) In wild-type (WT) cells, a Glc3Man9GlcNAc2 N-glycan is transferred to substrates. Monoglucosylated substrates may therefore occur via trimming by glucosidases I/II (GlsI/II) or reglucosylation by UGGT1/2. In ALG6-/- cells, a Man9GlcNAc2 N-glycan is transferred to substrates. Therefore, monoglucosylated substrates may only occur through reglucosylation by UGGT1/2. Deoxynojirimycin (500 μM) was added to block the trimming of monoglucosylated substrates by GlsII. ALG6-/- cells were then lysed and split equally between affinity purifications with either GST-CRT or GST-CRT-Y109A bound to glutathione beads. Affinity-purified samples were then reduced, alkylated, trypsinized, and labeled with tandem mass tag (TMT) labels. Samples were then deglycosylated with PNGaseF, pooled, and analyzed by mass spectrometry. (C) Substrates were identified by dividing the quantification of the TMT label in the GST-CRT condition for each protein by that of the associated GST-CRT-Y109A condition, yielding the fold increase. Localization as predicted by UniprotKB annotation is depicted. A cutoff of threefold increase was applied. Data is representative of two independent experiments. Error bars represent standard error of the mean (SEM). (D) The N-glycoproteome (N-glycopro) was computationally determined by collecting all proteins annotated to contain N-glycans by UniprotKB. Annotated localization information was then used to computationally determine the localization distribution of the N-glycoproteome as well as the identified UGGT substrates.Figure 1—source data 1.TMT quantification results for .

Possible Homo sapiens genes, matched automatically to the figure's text: ALG12, ALG3, ALG6, ALG10, ALG13, ALG1, FUCA2, ERO1B, IGF1, ENPP1, SLIT2, LRP1, PLOD2, HGF, PLOD1
